Clodronic Acid
organism not stated, Comparative Toxicogenomics Database, MeSH D004002

Effects on cell and tissue processes:
- Clodronic Acid results in increased apoptotic process, in Osteoclasts (PMID 15455384, 8913344)
- Homocysteine inhibits the reaction [Clodronic Acid results in increased apoptotic process], in Osteoclasts (PMID 8913344)
- Staurosporine inhibits the reaction [Clodronic Acid results in increased apoptotic process], in Osteoclasts (PMID 8913344)
- Clodronic Acid results in decreased cell population proliferation, in Endothelial Cells (PMID 18425365)
